MNXR119065: [amino-group carrier protein]--L-2-aminoadipate ligase

Reaction: C-terminal-gamma-L-glutamyl-L-2-aminoadipate group (MNXM12152) + ADP (MNXM40333) + phosphate (MNXM9) = L-2-aminoadipate (MNXM1368894) + ATP (MNXM3) + L-glutamo group (MNXM728952)
Not balanced or not checked.
EC numbers: 6.3.2.43 ([amino-group carrier protein]--L-2-aminoadipate ligase)

The same reaction in each source database:
- MetaCyc RXN-15002: L-2-aminoadipate + an [amino-group carrier protein]-C-terminal-L-glutamate + ATP => an [amino-group carrier protein]-C-terminal-[N-(1,4-dicarboxybutyl)-L-glutamine] + ADP + phosphate + H+
